Oxidoreductases; Acting on the CH-CH group of donors; With NAD(+) or NADP(+) as acceptor
Rhea reaction RHEA:87131

Enzyme classification: EC 1.3.1.130, Oxidoreductases; Acting on the CH-CH group of donors; With NAD(+) or NADP(+) as acceptor
Equation: 3-(3-hydroxyphenyl)propanoate + NAD(+) = (2E)-3-(3-hydroxyphenyl)prop-2-enoate + NADH + H(+)
Left side:
- 3-(3-hydroxyphenyl)propanoate: CHEBI:57277; formula C9H9O3, charge -1; SMILES O=C([O-])CCc1cccc(O)c1
- NAD(+) [NAD(1−)]: CHEBI:57540; formula C21H26N7O14P2, charge -1; SMILES NC(=O)c1ccc[n+]([C@@H]2O[C@H](COP(=O)([O-])OP(=O)([O-])OC[C@H]3O[C@@H](n4cnc5c(N)ncnc54)[C@H](O)[C@@H]3O)[C@@H](O)[C@H]2O)c1
Right side:
- (2E)-3-(3-hydroxyphenyl)prop-2-enoate [trans-3-coumarate]: CHEBI:47928; formula C9H7O3, charge -1; SMILES O=C([O-])/C=C/c1cccc(O)c1
- NADH [NADH(2−)]: CHEBI:57945; formula C21H27N7O14P2, charge -2; SMILES NC(=O)C1=CN([C@@H]2O[C@H](COP(=O)([O-])OP(=O)([O-])OC[C@H]3O[C@@H](n4cnc5c(N)ncnc54)[C@H](O)[C@@H]3O)[C@@H](O)[C@H]2O)C=CC1
- H(+) [hydron]: CHEBI:15378; formula H, charge 1; SMILES [H+]
Reaction SMILES (left to right): O=C([O-])CCC1=CC(O)=CC=C1.NC(=O)C1=CC=C[N+]([C@@H]2O[C@H](COP(=O)([O-])OP(=O)([O-])OC[C@H]3O[C@@H](N4C=NC5=C4N=CN=C5N)[C@H](O)[C@@H]3O)[C@@H](O)[C@H]2O)=C1>>O=C([O-])/C=C/C1=CC(O)=CC=C1.NC(=O)C1=CN([C@@H]2O[C@H](COP(=O)([O-])OP(=O)([O-])OC[C@H]3O[C@@H](N4C=NC5=C4N=CN=C5N)[C@H](O)[C@@H]3O)[C@@H](O)[C@H]2O)C=CC1.[H+]
Status: approved, chemically balanced.
Cross-references: MetaCyc RXN-25608

Literature: PMID:29776925
